Organism: Rattus norvegicus
Source: PhosphoSitePlus regulatory sites

Modified sites with a known effect (3):
- S80 phosphorylation: AVPEASAsPKQRRSI | function: activity, induced; molecular association, regulation; acetylation; protein conformation | process: cell growth, inhibited; transcription, inhibited | protein binding: HDAC2 (induced); DGCR8 (induced) | other binding: DNA (induced) | note: represses miR-134 processing, promotes upregulation of CREB level; amyloid suppressed NLGN1 expression, and decreased acetylation of histone | PMID 24441681; 24636259
- S292 phosphorylation: KKAVKESsIRSVQET | function: intracellular localization | note: localization of phosphorylated form from nucleus to cytoplasm. | PMID 25511996
- S421 phosphorylation: EKMPRAGsLESDGCP | function: activity, induced; molecular association, regulation | process: cell differentiation, altered; transcription, induced; translation, inhibited | protein binding: DGCR8 (disrupted) | note: CMW-induced increase in miR101a expression, decrease in Twf1 protein expression and production of CPA behavior | PMID 17046689; 33963280

Protein: Mecp2 (methyl CpG binding protein 2)
Protein type: Transcription, coactivator/corepressor
UniProt: Q00566
